# Nilotinib Predicted Metabolism Pathway (SMP0174600, PW176275)

Organism: Homo sapiens
Category: Metabolic

## Summary
Metabolites of Nilotinib are predicted with biotransformer.

## Proteins
Cytochrome P450 3A4 (CYP3A4, P08684)

## Compounds and other labels in the diagram
Liver; Nilotinib

## References
PMID 35536252, PMID 11181494, PMID 3460094, PMID 3267210